Possible Homo sapiens genes, matched automatically to the figure's text: C1S, C6, C1QA, C1QC, C1R, C1QB, DHCR24

Caption: We determined that glycosyl donor 4 can be glycosidated with glycosyl acceptor 25 in the presence of 0.11 mol equiv. of TfOH in 1,2-DCE. Similarly to the previous experiment, it was anticipated that the UV active species that could be detected along with the disaccharide 26 by TLC analysis of the reaction mixture derived from the departed aglycone. Our goal was to verify whether 2-benzoxazolethione (32a, thioamide, thione, “NSBox”) or 2-mercaptobenzoxazole (32b, thioimide, thiol, HSBox) had been formed (). The departed aglycone was isolated by column chromatography followed by crystallization of the crude reaction mixture and its structure was determined to be HNBox (32a). This conclusion was based on the n.m.r. data and the X-ray crystal structure of the isolated UV active compound. Also, by comparing the n.m.r. and X-ray crystallography data of the commercial and the isolated samples we noted that 32a isolated from the reaction mixture was essentially the same compound as the commercial 2-mercaptobenzoxazole. Again, regardless of the species isolated herein, it is not possible to unambiguously prove the activation pathway due to the probability for the departed species to tautomerize (HSBox ⇌ NSBox).
Paper: Versatile Synthesis and Mechanism of Activation of S-Benzoxazolyl (SBox) Glycosides. Medha N. Kamat, et al. J Org Chem. ;72(18):6938-6946. PMC2535574, S3
Pathway figure: We determined that glycosyl donor 4 can be glycosidated with glycosyl acceptor 25 in the presence of 0.11 mol equiv
